ModelSEED biochemistry: compounds

4-Chloro-ortho-phenylenediamine (cpd20465): formula C6H7ClN2, charge 0, mass 142.0; SMILES Nc1ccc(Cl)cc1N; InChIKey BXIXXXYDDJVHDL-UHFFFAOYSA-N; synonyms 4-Chloro-1,2-benzenediamine; KEGG C19207
Chloroprene (cpd20466): formula C4H5Cl, charge 0, mass 88.0; SMILES C=CC(=C)Cl; InChIKey YACLQRRMGMJLJV-UHFFFAOYSA-N; synonyms 2-Chloro-1,3-butadiene; KEGG C19208
CI Acid red 114 (cpd20467): formula C37H28N4Na2O10S3, charge 0; SMILES Cc1ccc(S(=O)(=O)Oc2ccc(/N=N/c3ccc(-c4ccc(/N=N\c5c(O)ccc6cc(S(=O)(=O)[O-])cc(S(=O)(=O)[O-])c56)c(C)c4)cc3C)cc2)cc1.[Na+].[Na+]; InChIKey HNBQFKZSMFFZQY-WDINFOTDSA-L; KEGG C19209
CI Basic red 9 (cpd20468): formula C19H18ClN3, charge 0; SMILES Nc1ccc(C(=C2C=CC(=[NH2+])C=C2)c2ccc(N)cc2)cc1.[Cl-]; InChIKey JUQPZRLQQYSMEQ-UHFFFAOYSA-N; KEGG C19210
1-Amino-2,4-dibromoanthraquinone (cpd20469): formula C14H7Br2NO2, charge 0, mass 381.0; SMILES Nc1c(Br)cc(Br)c2c1C(=O)c1ccccc1C2=O; InChIKey ZINRVIQBCHAZMM-UHFFFAOYSA-N; KEGG C19211
Bromochloroacetic acid (cpd20470): formula C2HBrClO2, charge -1, mass 173.0; SMILES O=C([O-])C(Cl)Br; InChIKey GEHJBWKLJVFKPS-UHFFFAOYSA-M; KEGG C19212
CI Direct Blue 15 (cpd20471): formula C34H28N6Na4O16S4, charge -4; SMILES COc1ccc(-c2ccc(/N=N/c3c(S(=O)(=O)[O-])cc4cc(S(=O)(=O)[O-])cc(N)c4c3O)c(OC)c2)cc1/N=N/c1c(S(=O)(=O)[O-])cc2cc(S(=O)(=O)[O-])cc(N)c2c1O.[NaH].[NaH].[NaH].[NaH]; InChIKey NRMDVSKTFVMTCA-LDTGRJIASA-J; synonyms C.I. Direct blue 15; KEGG C19213
Citrus Red No.2 (cpd20472): formula C18H16N2O3, charge 0, mass 308.0; SMILES COc1ccc(OC)c(/N=N/c2c(O)ccc3ccccc23)c1; InChIKey GJUABKCEXOMRPQ-FMQUCBEESA-N; synonyms Citrus Red 2; KEGG C19214
Cobalt sulfate (cpd20473): formula H14CoO11S, charge 0; SMILES O.O.O.O.O.O.O.O=S(=O)([O-])[O-].[Co+2]; InChIKey MEYVLGVRTYSQHI-UHFFFAOYSA-L; synonyms Cobalt(II) sulfate; KEGG C19215
para-Cresidine (cpd20474): formula C8H11NO, charge 0, mass 137.0; SMILES COc1ccc(C)cc1N; InChIKey WXWCDTXEKCVRRO-UHFFFAOYSA-N; synonyms p-Cresidine; KEGG C19216
N,N'-Diacetylbenzidine (cpd20475): formula C16H16N2O2, charge 0, mass 268.0; SMILES CC(=O)Nc1ccc(-c2ccc(NC(C)=O)cc2)cc1; InChIKey CZVHCFKUXGRABC-UHFFFAOYSA-N; synonyms 4,4'-Diacetylbenzidine; KEGG C19217
2,4-Diaminoanisole (cpd20476): formula C7H10N2O, charge 0, mass 138.0; SMILES COc1ccc(N)cc1N; InChIKey BAHPQISAXRFLCL-UHFFFAOYSA-N; KEGG C19218; MetaCyc CPD-17563
Dibenz[a,h]acridine (cpd20477): formula C21H13N, charge 0, mass 279.0; SMILES c1ccc2c(c1)ccc1nc3c(ccc4ccccc43)cc12; InChIKey JNCSIWAONQTVCF-UHFFFAOYSA-N; KEGG C19219
Dibenz[a,j]acridine (cpd20478): formula C21H13N, charge 0, mass 279.0; SMILES c1ccc2c(c1)ccc1nc3ccc4ccccc4c3cc12; InChIKey ANUCHZVCBDOPOX-UHFFFAOYSA-N; KEGG C19220
7H-Dibenzo[c,g]carbazole (cpd20479): formula C20H13N, charge 0, mass 267.0; SMILES c1ccc2c(c1)ccc1[nH]c3ccc4ccccc4c3c12; InChIKey STJXCDGCXVZHDU-UHFFFAOYSA-N; KEGG C19221
Dibenzo[a,h]pyrene (cpd20480): formula C24H14, charge 0, mass 302.0; SMILES c1ccc2c(c1)cc1ccc3c4ccccc4cc4ccc2c1c43; InChIKey RXUSYFJGDZFVND-UHFFFAOYSA-N; synonyms 3,4:8,9-Dibenzopyrene; KEGG C19222
Dibenzo[a,i]pyrene (cpd20481): formula C24H14, charge 0, mass 302.0; SMILES c1ccc2c(c1)cc1ccc3cc4ccccc4c4ccc2c1c34; InChIKey TUGYIJVAYAHHHM-UHFFFAOYSA-N; KEGG C19223
2,3-Dibromo-1-propanol (cpd20482): formula C3H6Br2O, charge 0, mass 218.0; SMILES OCC(Br)CBr; InChIKey QWVCIORZLNBIIC-UHFFFAOYSA-N; synonyms 2,3-Dibromopropanol; KEGG C19224
3,3'-Dichlorobenzidine (cpd20483): formula C12H10Cl2N2, charge 0, mass 252.0; SMILES Nc1ccc(-c2ccc(N)c(Cl)c2)cc1Cl; InChIKey HUWXDEQWWKGHRV-UHFFFAOYSA-N; KEGG C19225
3,3'-Dichloro-4,4'-diaminodiphenyl ether (cpd20484): formula C12H10Cl2N2O, charge 0, mass 268.0; SMILES Nc1ccc(Oc2ccc(N)c(Cl)c2)cc1Cl; InChIKey IVVWBIJMWBNKFV-UHFFFAOYSA-N; KEGG C19226
1,2-Diethylhydrazine (cpd20485): formula C4H13N2, charge 1, mass 88.0; SMILES CCN[NH2+]CC; InChIKey YCBOYOYVDOUXLH-UHFFFAOYSA-O; KEGG C19227
Diglycidyl resorcinol ether (cpd20486): formula C12H14O4, charge 0, mass 222.0; SMILES c1cc(OCC2CO2)cc(OCC2CO2)c1; InChIKey WPYCRFCQABTEKC-UHFFFAOYSA-N; KEGG C19228
Dihydrosafrole (cpd20487): formula C10H12O2, charge 0, mass 164.0; SMILES CCCc1ccc2c(c1)OCO2; InChIKey MYEIDJPOUKASEC-UHFFFAOYSA-N; synonyms 1,2-(Methylenedioxy)-4-propylbenzene; KEGG C19229
Diisopropyl sulfate (cpd20488): formula C6H14O4S, charge 0, mass 182.0; SMILES CC(C)OS(=O)(=O)OC(C)C; InChIKey HWBLTYHIEYOAOL-UHFFFAOYSA-N; KEGG C19230
3,3'-Dimethoxybenzidine (cpd20489): formula C14H16N2O2, charge 0, mass 244.0; SMILES COc1cc(-c2ccc(N)c(OC)c2)ccc1N; InChIKey JRBJSXQPQWSCCF-UHFFFAOYSA-N; synonyms dianisidine; ortho-Dianisidine; KEGG C19231; MetaCyc CPD0-1477
trans-2-[(Dimethylamino)methylimino]-5-[2-(5-nitro-2- furyl)-vinyl]-1,3,4-oxadiazole (cpd20490): formula C11H11N5O4, charge 0, mass 277.0; SMILES CN(C)/C=N/c1nnc(/C=C/c2ccc([N+](=O)[O-])o2)o1; InChIKey QLKWZSDBTUTCIJ-PPRDQHCASA-N; synonyms N,N-dimethyl-N'-(5-(2-(5-nitro-2-furyl)vinyl)-1,3,4-oxadiazol-2-yl)-Formamidine; KEGG C19232
1,1-Dimethylhydrazine (cpd20491): formula C2H8N2, charge 0, mass 60.0; SMILES CN(C)N; InChIKey RHUYHJGZWVXEHW-UHFFFAOYSA-N; KEGG C19233
3,7-Dinitrofluoranthene (cpd20492): formula C16H8N2O4, charge 0, mass 292.0; SMILES O=[N+]([O-])c1cccc2c1-c1cccc3c([N+](=O)[O-])ccc-2c13; InChIKey WAAHHGKGQYVTNS-UHFFFAOYSA-N; KEGG C19234
3,9-Dinitrofluoranthene (cpd20493): formula C16H8N2O4, charge 0, mass 292.0; SMILES O=[N+]([O-])c1ccc2c(c1)-c1ccc([N+](=O)[O-])c3cccc-2c13; InChIKey FGDKXSJXYFAHHH-UHFFFAOYSA-N; KEGG C19235
Disperse Blue 1 (cpd20494): formula C14H12N4O2, charge 0, mass 268.0; SMILES Nc1ccc(N)c2c1C(=O)c1c(N)ccc(N)c1C2=O; InChIKey JSFUMBWFPQSADC-UHFFFAOYSA-N; synonyms 1,4,5,8-Tetraamino-9,10-anthracenedione; KEGG C19236
1,2-Epoxybutane (cpd20495): formula C4H8O, charge 0, mass 72.0; SMILES CCC1CO1; InChIKey RBACIKXCRWGCBB-UHFFFAOYSA-N; synonyms 1-Butene oxide; 12-Epoxybutane; KEGG C19237; MetaCyc 12-Epoxybutane; reaction: NADH + O2 + H+ + 1-butene => H2O + NAD + 1,2-Epoxybutane (rxn46316)
Ethyl acrylate (cpd20496): formula C5H8O2, charge 0, mass 100.0; SMILES C=CC(=O)OCC; InChIKey JIGUQPWFLRLWPJ-UHFFFAOYSA-N; KEGG C19238
Ethyl methanesulfonate (cpd20497): formula C3H8O3S, charge 0, mass 124.0; SMILES CCOS(C)(=O)=O; InChIKey PLUBXMRUUVWRLT-UHFFFAOYSA-N; KEGG C19239
Nifurthiazole (cpd20498): formula C8H6N4O4S, charge 0, mass 254.0; SMILES O=CNNc1nc(-c2ccc([N+](=O)[O-])o2)cs1; InChIKey DUWYZHLZDVCZIO-UHFFFAOYSA-N; synonyms 2-(2-Formylhydrazino)-4-(5-nitro-2-furyl)thiazole; KEGG C19240
Fumonisin B1 (cpd20499): formula C34H56NO15, charge -3, mass 721.0; SMILES CCCC[C@@H](C)[C@@H](OC(=O)C[C@@H](CC(=O)[O-])C(=O)[O-])[C@H](C[C@@H](C)C[C@H](O)CCCC[C@@H](O)C[C@H](O)[C@H](C)[NH3+])OC(=O)C[C@@H](CC(=O)[O-])C(=O)[O-]; InChIKey UVBUBMSSQKOIBE-DSLOAKGESA-K; synonyms (2R,2'R)-2,2'-{[(5R,6R,7S,9S,11R,16R,18S,19S)-19-amino-11,16,18-trihydroxy-5,9-dimethylicosane-6,7-diyl]bis[oxy(2-oxoethane-2,1-diyl)]}dibutanedioic acid; (2R,2'R)-2,2'-{[(5R,6R,7S,9S,11R,16R,18S,19S)-19-ammonio-11,16,18-trihydroxy-5,9-dimethylicosane-6,7-diyl]bis[oxy(2-oxoethane-2,1-diyl)]}dibutanedioate; KEGG C19241; MetaCyc CPD-13181; ChEBI 62554; reaction: 2 H2O + Fumonisin B1 => 2 H+ + 2 tricarballylate + Aminopentol (rxn16519)
Fumonisin B2 (cpd20500): formula C34H56NO14, charge -3, mass 705.0; SMILES CCCC[C@@H](C)[C@@H](OC(=O)C[C@@H](CC(=O)[O-])C(=O)[O-])[C@H](C[C@@H](C)CCCCCC[C@@H](O)C[C@H](O)[C@H](C)[NH3+])OC(=O)C[C@@H](CC(=O)[O-])C(=O)[O-]; InChIKey UXDPXZQHTDAXOZ-STOIETHLSA-K; KEGG C19242
Fusarin C (cpd20501): formula C23H29NO7, charge 0, mass 431.0; SMILES C/C=C(\C=C(C)\C=C(C)\C=C\C=C(/C)C(=O)[C@]12O[C@H]1[C@@](O)(CCO)NC2=O)C(=O)OC; InChIKey FZFYFSUIOSWLHW-UNZVFGKVSA-N; KEGG C19243; MetaCyc CPD-18054; reaction: S-Adenosyl-L-methionine + carboxy-fusarin C <=> S-Adenosyl-homocysteine + Fusarin C (rxn48537)
Glu-P-1 (cpd20502): formula C11H10N4, charge 0, mass 198.0; SMILES Cc1cccn2c1nc1ccc(N)nc12; InChIKey AYLURHVFAYRSHT-UHFFFAOYSA-N; synonyms 2-Amino-6-methyldipyrid[1,2-a:3',2'-d]imidazole; KEGG C19244
Glu-P-2 (cpd20503): formula C10H8N4, charge 0, mass 184.0; SMILES Nc1ccc2nc3ccccn3c2n1; InChIKey BUXVIXBGMQXWGT-UHFFFAOYSA-N; synonyms 2-Aminodipyrido[1,2-a:3',2'-d]imidazole; KEGG C19245
Glycidaldehyde (cpd20504): formula C3H4O2, charge 0, mass 72.0; SMILES O=CC1CO1; InChIKey IWYRWIUNAVNFPE-UHFFFAOYSA-N; synonyms 2-Oxiranecarboxaldehyde; KEGG C19246
HC Blue No.1 (cpd20505): formula C11H17N3O4, charge 0, mass 255.0; SMILES CNc1ccc(N(CCO)CCO)cc1[N+](=O)[O-]; InChIKey MWJSMPQOVHQYTE-UHFFFAOYSA-N; synonyms 2,2'-[[4-(Methylamino)-3-nitrophenyl]imino]bisethanol; KEGG C19247
Hexachloroethane (cpd20506): formula C2Cl6, charge 0, mass 234.0; SMILES ClC(Cl)(Cl)C(Cl)(Cl)Cl; InChIKey VHHHONWQHHHLTI-UHFFFAOYSA-N; KEGG C19248; MetaCyc HEXACHLOROETHANE
2,4-Hexadienal (cpd20507): formula C6H8O, charge 0, mass 96.0; SMILES C/C=C/C=C/C=O; InChIKey BATOPAZDIZEVQF-MQQKCMAXSA-N; synonyms (2E,4E)-hexa-2,4-dienal; (E,E)-2,4-Hexadienal; (E,E)-2,4-hexadien-1-al; (E,E)-2,4-hexadienal; 2,4-(E-E)-hexadienal; sorbaldehyde; sorbic aldehyde; trans,trans-2,4-hexadien-1-al; KEGG C19249; ChEBI 82334; reaction: NADP + (E,E)-2,4-hexadien-1-ol <=> NADPH + H+ + 2,4-Hexadienal (rxn54465)
Hexamethylphosphoramide (cpd20508): formula C6H18N3OP, charge 0, mass 179.0; SMILES CN(C)P(=O)(N(C)C)N(C)C; InChIKey GNOIPBMMFNIUFM-UHFFFAOYSA-N; synonyms HMPA; KEGG C19250
Indeno[1,2,3-cd]pyrene (cpd20509): formula C22H12, charge 0, mass 276.0; SMILES c1ccc2c(c1)-c1ccc3ccc4cccc5cc-2c1c3c45; InChIKey SXQBHARYMNFBPS-UHFFFAOYSA-N; KEGG C19251
Magenta (cpd20510): formula C20H20ClN3, charge 0; SMILES CC1=CC(=C(c2ccc(N)cc2)c2ccc(N)cc2)C=CC1=[NH2+].[Cl-]; InChIKey AXDJCCTWPBKUKL-UHFFFAOYSA-N; synonyms Fuchsin; Rosaniline hydrochloride; KEGG C19252
2-Amino-3-methyl-9H-pyrido[2,3-b]indole (cpd20511): formula C12H12N3, charge 1, mass 197.0; SMILES Cc1cc2c([nH]c3ccccc32)[nH+]c1N; InChIKey IVLCGFRPPGNALI-UHFFFAOYSA-O; synonyms MeA-alpha-C; KEGG C19253
MeIQ (cpd20512): formula C12H13N4, charge 1, mass 212.0; SMILES Cc1cc2ncccc2c2[nH+]c(N)n(C)c12; InChIKey GMGWMIJIGUYNAY-UHFFFAOYSA-O; synonyms 2-Amino-3,4-dimethylimidazo[4,5-f]quinoline; KEGG C19254
MeIQx (cpd20513): formula C11H11N5, charge 0, mass 213.0; SMILES Cc1cnc2ccc3c(nc(N)n3C)c2n1; InChIKey DVCCCQNKIYNAKB-UHFFFAOYSA-N; synonyms 2-Amino-3,8-dimethylimidazo[4,5-f]quinoxaline; 8-Methyl-IQX; KEGG C19255
Merphalan (cpd20514): formula C13H18Cl2N2O2, charge 0, mass 304.0; SMILES [NH3+]C(Cc1ccc(N(CCCl)CCCl)cc1)C(=O)[O-]; InChIKey SGDBTWWWUNNDEQ-UHFFFAOYSA-N; synonyms Sarcolysin; KEGG C19256
2-Methylaziridine (cpd20515): formula C3H8N, charge 1, mass 57.0; SMILES CC1C[NH2+]1; InChIKey OZDGMOYKSFPLSE-UHFFFAOYSA-O; synonyms Propyleneimine; KEGG C19257
Methylazoxymethanol acetate (cpd20516): formula C4H8N2O3, charge 0, mass 132.0; SMILES CC(=O)OC/N=[N+](/C)[O-]; InChIKey BELPJCDYWUCHKF-WAYWQWQTSA-N; KEGG C19258
5-Methylchrysene (cpd20517): formula C19H14, charge 0, mass 242.0; SMILES Cc1cc2ccccc2c2ccc3ccccc3c12; InChIKey GOHBXWHNJHENRX-UHFFFAOYSA-N; KEGG C19259
4,4'-Methylene bis(2-methylaniline) (cpd20518): formula C15H18N2, charge 0, mass 226.0; SMILES Cc1cc(Cc2ccc(N)c(C)c2)ccc1N; InChIKey WECDUOXQLAIPQW-UHFFFAOYSA-N; KEGG C19260
2-Methylimidazole (cpd20519): formula C4H7N2, charge 1, mass 82.0; SMILES Cc1[nH]cc[nH+]1; InChIKey LXBGSDVWAMZHDD-UHFFFAOYSA-O; KEGG C19261
4-Methylimidazole (cpd20520): formula C4H7N2, charge 1, mass 82.0; SMILES Cc1c[nH]c[nH+]1; InChIKey XLSZMDLNRCVEIJ-UHFFFAOYSA-O; KEGG C19262
Methyl isobutyl ketone (cpd20521): formula C6H12O, charge 0, mass 100.0; SMILES CC(=O)CC(C)C; InChIKey NTIZESTWPVYFNL-UHFFFAOYSA-N; KEGG C19263
2-Methyl-1-nitroanthraquinone (cpd20522): formula C15H9NO4, charge 0, mass 267.0; SMILES Cc1ccc2c(c1[N+](=O)[O-])C(=O)c1ccccc1C2=O; InChIKey FYXKXZFTZBYYNP-UHFFFAOYSA-N; KEGG C19264
Methylthiouracil (cpd20523): formula C5H6N2OS, charge 0, mass 142.0; SMILES Cc1cc(=O)[nH]c(=S)[nH]1; InChIKey HWGBHCRJGXAGEU-UHFFFAOYSA-N; KEGG C19265